NADP
Columbidae, Comparative Toxicogenomics Database, MeSH D009249

NADP binds to protein:
- ME1 (PMID 7356971)

Interactions in context:
- malic acid binds to [ME1 protein binds to manganese chloride binds to NADP] (PMID 7356971)
- [malic acid co-treated with manganese chloride co-treated with NADP] binds to and results in increased activity of ME1 protein (PMID 7356971)
- [malic acid co-treated with manganese chloride co-treated with NADP] inhibits the reaction [Oxalic Acid binds to ME1 protein] (PMID 7356971)
- [malic acid co-treated with manganese chloride] promotes the reaction [NADP binds to ME1 protein] (PMID 7356971)
- NADP promotes the reaction [Oxalic Acid binds to ME1 protein] (PMID 7356971)
- [Pyruvic Acid co-treated with manganese chloride] promotes the reaction [NADP binds to ME1 protein] (PMID 7356971)
